C1b-C2b:*-*:C1z+C6a-C2c+C6a; C1z-C2c:O7x-*:C1b+C2x+C6a-C2b+C2b+C6a; O7x-O6a:C1z-*:C7x-C6a
KEGG reaction class RC00902 (atom-type changes at the reaction centre, the different atoms and the matched atoms)

Substrate-product pairs:
* 3-Carboxy-cis,cis-muconate / 2-Carboxy-2,5-dihydro-5-oxofuran-2-acetate

Reactions:
* 2-Carboxy-2,5-dihydro-5-oxofuran-2-acetate <=> 3-Carboxy-cis,cis-muconate (R03307)

Pathways:
* Benzoate degradation (rn00362)
* Metabolic pathways (rn01100)
* Microbial metabolism in diverse environments (rn01120)
* Degradation of aromatic compounds (rn01220)

Orthologs:
* 3-carboxy-cis,cis-muconate cycloisomerase [EC:5.5.1.2] (K01857)
